One subsystem of iCHOv1, a genome-scale metabolic model of Cricetulus griseus: 15 reactions and 23 genes.

reaction | equation | compartment | EC | gene rule | PMID
Aminobutyraldehyde dehydrogenase  mitochondrial | 4-Aminobutanal + H2O + NAD+ → 4-Aminobutanoate + 2 H+ + NADH | mitochondria | 1.2.1.19, 1.2.1.3, 1.2.1.- | Aldh2 | -
Aspartate 1-decarboxylase | L-Aspartate + H+ → Beta-Alanine + CO2 | cytosol | 4.1.1.15, 4.1.1.11 | Gad1 or Gad2 | -
Carnosine synthase | Beta-Alanine + ATP + L-Histidine → ADP + L-Carnosine + H+ + Phosphate | cytosol | - | Carns1 | -
Nalpha-(beta-alanyl)-L-histidine hydrolase IR | L-Carnosine + H2O → Beta-Alanine + L-Histidine | cytosol | - | Cndp2 or Cndp1 | -
L-Histidine:beta-alanine ligase (AMP-forming) Alanine and aspartate metabolism / Histidine metabolism / beta-Alanine metabolism EC:6.3.2.11 | Beta-Alanine + ATP + L-Histidine → AMP + L-Carnosine + H+ + Diphosphate | cytosol | - | - | -
Beta-Aminopropion aldehyde:NAD+ oxidoreductase (m) | Beta-Aminopropion aldehyde + H2O + NAD+ → Beta-Alanine + 2 H+ + NADH | mitochondria | - | Aldh2 or Aldh1b1 | -
3-Aminopropanoate:2-oxoglutarate aminotransferase (m) | 2-Oxoglutarate + Beta-Alanine ⇌ L-Glutamate + Malonate semialdehyde | mitochondria | 2.6.1.55, 2.6.1.19 | Abat | -
3-Hydroxypropionyl-CoA hydro-lyase, mitochondria | H2O + Propenoyl-CoA → 3-Hydroxypropionyl-CoA | mitochondria | 4.2.1.17, 4.2.1.116 | - | -
3-hydroxyisobutyryl-Coenzyme A hydrolase (mitochondrial) | 3-Hydroxypropionyl-CoA + H2O → 3-Hydroxypropanoate + CoA + H+ | mitochondria | 3.1.2.4 | Hibch | -
Propenoyl-CoA hydrolase (x) | H2O + Propenoyl-CoA → 3-Hydroxypropionyl-CoA | peroxisome/glyoxysome | 4.2.1.17, 4.2.1.116 | Ehhadh or Hsd17b4 or Ech1 | -
Spermidine:(acceptor) oxidoreductase | H2O + O2 + Spermidine → 1 3 Diaminopropane + 4-Aminobutanal + Hydrogen peroxide | cytosol | - | Smox | -
1,3-Diaminopropane:oxygen oxidoreductase (deaminating) | 1 3 Diaminopropane + H2O + O2 → Beta-Aminopropion aldehyde + Hydrogen peroxide + Ammonium | cytosol | - | Aoc3 or LOC100771382 or Aoc2 or LOC100763954 | -
Beta-Aminopropion aldehyde NAD+ oxidoreductase | Beta-Aminopropion aldehyde + H2O + NAD+ → Beta-Alanine + 2 H+ + NADH | cytosol | - | LOC100757658 or Aldh7a1 or Aldh9a1 or Aldh1b1 | -
Aminobutyraldehyde dehydrogenase | 4-Aminobutanal + H2O + NAD+ → 4-Aminobutanoate + 2 H+ + NADH | cytosol | 1.2.1.19, 1.2.1.3, 1.2.1.- | Aldh9a1 or LOC100761706 or LOC100768367 or LOC100768654 | -
Alpha-Aminobutyryl histidine hydrolase Urea cycle and metabolism of amino groups EC:3.4.13.3 | Homocarnosine + H2O → 4-Aminobutanoate + L-Histidine | cytosol | 3.4.13.18, 3.4.13.3, 3.4.13.20 | Cndp1 | -

Genes: Aoc3, LOC100771382, Aoc2, LOC100763954, Aldh9a1, LOC100761706, LOC100768367, LOC100768654, Aldh2, Abat, Gad1, Gad2, LOC100757658, Aldh7a1, Aldh1b1, Carns1, Cndp2, Cndp1, Ehhadh, Hsd17b4, Ech1, Smox, Hibch

Subsystem: BETA-ALANINE METABOLISM